Category: Proline metabolism
Organism: Homo sapiens
Source: UniProt keyword, keyword

Members (3):
ALDH4A1, PRODH, PRODH2